Retinyl ester (cpd12018) in ModelSEED biochemistry

formula C21H29O2R, charge 0, mass 314.0; SMILES *C(=O)OC/C=C(C)/C=C/C=C(C)/C=C/C1=C(C)CCCC1(C)C

Synonyms: all-trans-Retinyl ester; all-trans-retinyl esters; an all-trans-retinyl ester

KEGG C02075; ChEBI 63410

Formed in:
- Retinol + Acyl-CoA <=> CoA + Retinyl ester (rxn06160, EC 2.3.1.76)
- Retinol + Lecithin <=> 3-Lysolecithin + Retinyl ester (rxn11897, EC 2.3.1.135)
- Retinol + an acyl-CoA <=> CoA + Retinyl ester (rxn48686)
- a 1,2-diacyl-sn-glycero-3-phosphocholine + all-trans-retinol--[retinol-binding protein] <=> Retinyl ester + a 2-acyl-sn-glycero-3-phosphocholine + apo--[retinol-binding protein] (rxn49142)
- Retinol + a triacyl-sn-glycerol <=> Retinyl ester + Diacylglycerides (rxn51959)
Consumed in:
- H2O + Retinyl ester <=> Carboxylic acid + 11-cis-Retinol (rxn11898, EC 3.1.1.64)
- H2O + Retinyl ester <=> Fatty acid + 13-cis-Retinol (rxn16667, EC 3.1.1.90)
- H2O + Retinyl ester <=> 11-cis-Retinol + Fatty acid (rxn39897)
- H2O + Retinyl ester <=> Carboxylic acid + 13-cis-Retinol (rxn50033)
- H2O + Retinyl ester <=> Carboxylic acid + Retinol (rxn50831)